Text mining of the figure suggests these Homo sapiens genes: TUG1, HOXD10, IGFBP5, NEAT1, ALKBH5, DNMT3A, MIR378B, FGFR1, IGF1R, NRG1, VEGFC, MALAT1, CDKN1B, TPD52, DKK2, CASC9, NOB1, AKT3, PTEN, MIR494, SKI, VEGFA, FOSL1, CASC2, MEG8, RNF187, OIP5-AS1, SNHG16, HDGF, FOXD2-AS1, NOTCH2, MIR890, NOTCH1, FBXL3, MTOR, JAG1, PDRG1, HIF1A, MCM3AP-AS1, STAT3, LINC00342

Caption: A schematic description of the interaction between ncRNAs and signaling cascades in hemangioma (HA). The dysregulation of miRNAs, lncRNAs, and circRNAs may play a significant role in the development and progression of HA. Several miRNAs, including miR-382, miR-205, miR-15a, miR-200c-3p, miR-203a-3p, miR-143, miR-199a-5p, miR-4458, miR-139-5p, and miR-556-3p via targeting PTEN, AKT, Notch, VEGFA, Bcl-2, HIF-1α, IGF-1R, and VEGFC could regulate cell proliferation, invasion, migration, angiogenesis, and apoptosis of endothelial cells, thus affecting the course of HA. Moreover, miR-424, by targeting AKT, ERK1/2, VEGFA, VEGFR-2, and FGFR1, acts as a pivotal miRNA in the progression of HA through regulating critical cellular processes such as cell growth, angiogenesis, viability, and apoptosis. On the other hand, lncRNA MALAT1, via directly sponging miR-424 on its target Mitogen-activated protein kinase kinase kinase 3 (MEKK3), regulates the IKK/NF-kB signaling pathway and promotes cell proliferation, viability, migration, invasion, and tube formation ability of hemangioma endothelial cells while increasing their apoptosis. Moreover, LINC00152 could promote cell proliferation and reduce apoptosis by inducing AKT/mTOR and the Notch1 axis. Additionally, Circ-0000915 could reduce propranolol sensitivity by transcriptionally inducing the IL6/STAT3 pathway and upregulating RNF187 by sponging miR-890, thus leading to propranolol resistance in hemangioma endothelial cells. The blue arrow indicates downregulation, while the red arrow indicates upregulation
Paper: The emerging role of non-coding RNAs in the pathogenesis of infantile hemangioma. Najmaldin Saki, et al. Cancer Cell Int. 2026;26(NA). PMC12831351, F2
Pathway figure: Schematic description of the interaction between ncRNAs and signaling cascades in hemangioma (HA)
